TLR4 Activates the Beta-catenin Pathway to Cause Intestinal Neoplasia
TLR4 Activates the β-catenin Pathway to Cause Intestinal Neoplasia. Rebeca Santaolalla, et al. PLoS One. 2013;8(5):e63298. PMC3653932, Figure 7

TLR4 promotes neoplasia through activation of the β-catenin pathway. Under normal conditions, TLR4 expression is low in the colon crypts, with few proliferating cells at their base expressing Lgr5 (green cells) and nuclear β-catenin. The majority of the cells along the crypt have β-catenin undergoing proteosomal degradation (membrane β-catenin). TLR4 activation results in activation of β-catenin, increased expression of Lgr5, and increased proliferation. In a third of CRCs, TLR4 is over-expressed, promoting tonic stimulation of cell proliferation and an expansion of cancer cells.

Automatic matches of the figure's words to Homo sapiens gene names (unchecked): TLR4, LGR5, MYD88, AXIN1, APC, CCND1
